MNXR129522: alpha-glucosidase

Reaction: maltopentaose (MNXM1092277) + beta-D-glucose (MNXM1364060) = maltohexaose (MNXM728029) + H2O (WATER)
Mass and charge balanced.
Compounds:
- maltopentaose (MNXM1092277; chebi:62006), C30H52O26, charge 0, SMILES O=C[C@H](O)[C@@H](O)[C@H](O[C@H]1O[C@H](CO)[C@@H](O[C@H]2O[C@H](CO)[C@@H](O[C@H]3O[C@H](CO)[C@@H](O[C@H]4O[C@H](CO)[C@@H](O)[C@H](O)[C@H]4O)[C@H](O)[C@H]3O)[C@H](O)[C@H]2O)[C@H](O)[C@H]1O)[C@H](O)CO
- beta-D-glucose (MNXM1364060; chebi:15903), C6H12O6, charge 0, SMILES OC[C@H]1O[C@@H](O)[C@H](O)[C@@H](O)[C@@H]1O
- maltohexaose (MNXM728029; chebi:27445), C36H62O31, charge 0, SMILES O=C[C@H](O)[C@@H](O)[C@H](O[C@H]1O[C@H](CO)[C@@H](O[C@H]2O[C@H](CO)[C@@H](O[C@H]3O[C@H](CO)[C@@H](O[C@H]4O[C@H](CO)[C@@H](O[C@H]5O[C@H](CO)[C@@H](O)[C@H](O)[C@H]5O)[C@H](O)[C@H]4O)[C@H](O)[C@H]3O)[C@H](O)[C@H]2O)[C@H](O)[C@H]1O)[C@H](O)CO
- H2O (WATER; mnx:WATER), H2O, charge 0, SMILES [H]O[H]
EC numbers: 3.2.1.20 (alpha-glucosidase); 3.2.1.3 (glucan 1,4-alpha-glucosidase)

The same reaction in each source database:
- SABIO-RK 10213: H2O + Maltohexaose = beta-D-Glucose + Maltopentaose
